MNXR109137: (24R,25R)-3alpha,7alpha,12alpha,24-tetrahydroxy-5beta-cholestanoyl-CoA hydro-lyase [(24E)-3alpha,7alpha,12alpha-trihydroxy-5beta-cholest-24-enoyl-CoA-forming]

Reaction: (24R,25R)-3alpha,7alpha,12alpha,24-tetrahydroxy-5beta-cholestan-26-oyl-CoA = (24E)-3alpha,7alpha,12alpha-trihydroxy-5beta-cholest-24-en-26-oyl-CoA + H2O
Mass and charge balanced.
Compounds:
- (24R,25R)-3alpha,7alpha,12alpha,24-tetrahydroxy-5beta-cholestan-26-oyl-CoA (MNXM1106013; chebi:59807), C48H76N7O21P3S, charge -4, SMILES C[C@H](CC[C@@H](O)[C@@H](C)C(=O)SCCNC(=O)CCNC(=O)[C@H](O)C(C)(C)COP(=O)([O-])OP(=O)([O-])OC[C@H]1O[C@@H](N2C=NC3=C2N=CN=C3N)[C@H](O)[C@@H]1OP(=O)([O-])[O-])[C@H]1CC[C@H]2[C@@H]3[C@H](O)C[C@@H]4C[C@H](O)CC[C@]4(C)[C@H]3C[C@H](O)[C@]12C
- (24E)-3alpha,7alpha,12alpha-trihydroxy-5beta-cholest-24-en-26-oyl-CoA (MNXM2747; chebi:59879), C48H74N7O20P3S, charge -4, SMILES C/C(=C\CC[C@@H](C)[C@H]1CC[C@H]2[C@@H]3[C@H](O)C[C@@H]4C[C@H](O)CC[C@]4(C)[C@H]3C[C@H](O)[C@]12C)C(=O)SCCNC(=O)CCNC(=O)[C@H](O)C(C)(C)COP(=O)([O-])OP(=O)([O-])OC[C@H]1O[C@@H](N2C=NC3=C2N=CN=C3N)[C@H](O)[C@@H]1OP(=O)([O-])[O-]
- H2O (WATER; mnx:WATER), H2O, charge 0, SMILES [H]O[H]
EC numbers: 4.2.1.107 (3alpha,7alpha,12alpha-trihydroxy-5beta-cholest-24-enoyl-CoA hydratase)

The same reaction in each source database:
- KEGG R04813 ((24R,25R)-3alpha,7alpha,12alpha,24-tetrahydroxy-5beta-cholestanoyl-CoA hydro-lyase [(24E)-3alpha,7alpha,12alpha-trihydroxy-5beta-cholest-24-enoyl-CoA-forming]): (24R,25R)-3alpha,7alpha,12alpha,24-Tetrahydroxy-5beta-cholestanoyl-CoA <=> (24E)-3alpha,7alpha,12alpha-Trihydroxy-5beta-cholest-24-enoyl-CoA + H2O
- MetaCyc 4.2.1.107-RXN: (24R,25R)-3alpha,7alpha,12alpha,24-tetrahydroxy-5beta-cholestanoyl CoA <=> (24E)-3alpha,7alpha,12alpha-trihydroxy-5beta-cholest-24-enoyl-CoA + H2O
- Rhea 18933: (24R,25R)-3alpha,7alpha,12alpha,24-tetrahydroxy-5beta-cholestan-26-oyl-CoA = (24E)-3alpha,7alpha,12alpha-trihydroxy-5beta-cholest-24-en-26-oyl-CoA + H2O
- ModelSEED rxn03290 ((24R,25R)-3alpha,7alpha,12alpha,24-tetrahydroxy-5beta-cholestanoyl-CoA hydro-lyase; (24R,25R)-3alpha,7alpha,12alpha,24-tetrahydroxy-5beta-cholestanoyl-; CoA hydro-lyase; R04813): 3alpha,7alpha,12alpha,24-Tetrahydroxy-5beta-cholestanoyl-CoA = H2O + 3alpha,7alpha,12alpha-Trihydroxy-5beta-cholest-24-enoyl-CoA
- ModelSEED rxn15496 ((24R,25R)-3alpha,7alpha,12alpha,24-tetrahydroxy-5beta-cholestanoyl-CoA hydro-lyase; R04813): (24R,25R)-3alpha,7alpha,12alpha,24-Tetrahydroxy-5beta-cholestan-26- oyl-CoA = H2O + 3alpha,7alpha,12alpha-Trihydroxy-5beta-cholest-24-enoyl-CoA
- ModelSEED rxn18932 ((24R,25R)-3alpha,7alpha,12alpha,24-tetrahydroxy-5beta-cholestanoyl-CoA hydro-lyase; (24R,25R)-3alpha,7alpha,12alpha,24-tetrahydroxy-5beta-cholestanoyl-CoA hydro-lyase [(24E)-3alpha,7alpha,12alpha-trihydroxy-5beta-cholest-24-enoyl-CoA-forming]; 3alpha,7alpha,12alpha-trihydroxy-5beta-cholest-24-enoyl-CoA hydratase; 4.2.1.107-RXN.c; 46 kDa hydratase 2): (24R)-hydroxy,(25R)-trihydroxycholestanoyl-CoA = H2O + (24E)-3alpha,7alpha,12alpha-trihydroxy-5beta-cholest-24-enoyl-CoA
- ModelSEED rxn18933 ((24R,25R)-3alpha,7alpha,12alpha,24-tetrahydroxy-5beta-cholestanoyl-CoA hydro-lyase; (24R,25R)-3alpha,7alpha,12alpha,24-tetrahydroxy-5beta-cholestanoyl-CoA hydro-lyase [(24E)-3alpha,7alpha,12alpha-trihydroxy-5beta-cholest-24-enoyl-CoA-forming]; 3alpha,7alpha,12alpha-trihydroxy-5beta-cholest-24-enoyl-CoA hydratase; 4.2.1.107-RXN.x; 46 kDa hydratase 2): (24R)-hydroxy,(25R)-trihydroxycholestanoyl-CoA = H2O + (24E)-3alpha,7alpha,12alpha-trihydroxy-5beta-cholest-24-enoyl-CoA
